Atp8b1, ATPase, class I, type 8B, member 1 (Mus musculus)

Lipid-related gene in the LIPID MAPS Proteome Database (LMP001255). Gene ID 54670. UniProt Q148W0.

Synonyms: AI451886; FIC1; Ic
Alternate names: phospholipid-transporting ATPase IC; ATPase 8B1, p type; ATPase B1, class I; aminophospholipid translocase; familial intrahepatic cholestasis type I; probable phospholipid-transporting ATPase IC; P4-ATPase flippase complex alpha subunit ATP8B1
Map Location: 18 E1 18
EC Number: 3.6.3.1
Catalytic Activity: ATP + H(2)O + phospholipid(Side 1) = ADP + phosphate + phospholipid(Side 2).
Disruption Phenotype: Mice have unimpaired bile secretion, and no liver damage, but show mild abnormalities including depressed weight at weaning and elevated serum bile salt levels. Do not suffer from jaundice or diarrhea and have normal serum bilirubin levels and normal liver enzyme activities, except for mildly elevated serum AST (aspartate aminotransferase) activity. Display unimpaired transhepatic bile salt transport and are resistant to bile salt-induced cholestasis. Upon bile salt feeding, demonstrate serum bile salt accumulation, hepatic injury and expansion of the systemic bile salt pool and this failure of bile salt homeostasis occurrs in the absence of any defect in hepatic bile secretion. {ECO:0000269 PubMed:14976163}.
Function: Catalytic component of a P4-ATPase flippase complex which catalyzes the hydrolysis of ATP coupled to the transport of aminophospholipids from the outer to the inner leaflet of various membranes and ensures the maintenance of asymmetric distribution of phospholipids. Phospholipid translocation seems also to be implicated in vesicle formation and in uptake of lipid signaling molecules. May play a role in asymmetric distribution of phospholipids in the canicular membrane. Plays a role in bile salt homeostasis. In cooperation with ABCB4 may be involved in establishing integrity of the canalicular membrane thus protecting hepatocytes from bile salts. Involved in the microvillus formation in polarized epithelial cells; the function seems to be independent from its flippase activity. Required for the preservation of cochlear hair cells in the inner ear. Required for the preservation of cochlear hair cells in the inner ear. According PubMed:20852622 is proposed to act as cardiolipin transporter during inflammatory injury; the function is questioned by PubMed:21475228. {ECO:0000269 PubMed:14976163, ECO:0000269 PubMed:19478059, ECO:0000269 PubMed:20852622, ECO:0000269 PubMed:21475228, ECO:0000269 PubMed:21820390}.
Similarity: Belongs to the cation transport ATPase (P-type) (TC 3.A.3) family. Type IV subfamily. {ECO:0000305}.
Subcellular Location: Cell membrane {ECO:0000269 PubMed:20852622}; Multi-pass membrane protein {ECO:0000269 PubMed:20852622}. Apical cell membrane {ECO:0000250}. Cell projection, stereocilium {ECO:0000269 PubMed:20852622}. Endoplasmic reticulum {ECO:0000250}. Golgi apparatus {ECO:0000250}. Note=Exit from the endoplasmic reticulum requires the presence of TMEM30A or TMEM30B.
Subunit: Component of a P4-ATPase flippase complex which consists of a catalytic alpha subunit and an accessory beta subunit. The probable flippase ATP8B1:TMEM30A complex can form an intermediate phosphoenzyme in vitro. Also interacts with beta subunit TMEM30B (By similarity). {ECO:0000250}.
Tissue Specificity: Hepatocytes, bile duct, intestinal epithelial cells (cholangiocytes and ileocytes), and pancreatic acinar cells. {ECO:0000269 PubMed:14976163}.
Reactome pathways: Ion channel transport; Ion transport by P-type ATPases; Transmembrane transport of small molecules
GO function: ATP binding (IEA); cardiolipin binding (IDA); cation-transporting ATPase activity (IEA); magnesium ion binding (IEA); phospholipid-translocating ATPase activity (IEA)
GO process: bile acid metabolic process (IMP); drug transmembrane transport (IEA); inner ear receptor cell development (IMP); negative regulation of transcription, DNA-templated (IEA); regulation of microvillus assembly (IEA); sensory perception of sound (IMP); vestibulocochlear nerve formation (IMP)
GO component: apical plasma membrane (IEA); brush border membrane (IEA); endoplasmic reticulum (IEA); Golgi apparatus (IEA); integral component of membrane (IEA); stereocilium (IDA)
Domains: ATPase_P-typ_transduc_dom_A; Cation_transp_P_typ_ATPase; HAD-like domain; P-type ATPase, cytoplasmic domain N; P-type ATPase, phosphorylation site; P-type ATPase, subfamily IV